# SATB1
Organism: Homo sapiens

Complexes listed under this subunit:
1. SATB1 x4 [PDB; PDB:3tuo, PDB:6lff]